A drug

[Properties]
- Formula: C10H17N3S. 2HCl. H2O
- Exact mass: 301.0782
- Mol weight: 302.26

[Efficacy]
- Dopamine receptor agonist

This drug is Dexpramipexole dihydrochloride (USAN).
KEGG drug D09887

[Classification]
- Target-based classification of drugs > G Protein-coupled receptors > Rhodopsin family > Dopamine > DRD

[Comment]
- R(+) enantiomer of Pramipexole
- Treatment of amyotrophic lateral sclerosis (ALS)
- Chemical structure group: DG01331

[Cross-references]
- CAS: 908244-04-2
- PubChem: 135626639
- LigandBox: D09887
